Causal activity model. Organism: Saccharomyces cerevisiae S288C.

1. aminodeoxychorismate synthase activity, enabled by ABZ1 [GO_REF:0000123]
   chorismate(2-) + L-glutamine zwitterion => L-glutamate(1-) + 4-amino-4-deoxychorismate(1-) [GO_REF:0000123]
   occurs in: cytosol [GO_REF:0000123]
   part of: biosynthetic process [GO_REF:0000123]
   provides input for step 2 (ABZ2 4-amino-4-deoxychorismate lyase activity) [GO_REF:0000123]
2. 4-amino-4-deoxychorismate lyase activity, enabled by ABZ2 [GO_REF:0000123]
   4-amino-4-deoxychorismate(1-) => pyruvate + hydron + 4-aminobenzoate [GO_REF:0000123]
   occurs in: cytosol [GO_REF:0000123]
   part of: biosynthetic process [GO_REF:0000123]

Gene products: ABZ1, ABZ2

Model: p-aminobenzoate biosynthesis